Experimental tye (SEED subsystem)

Functional roles, each with the reactions it catalyses.

5-aminolevulinate synthase (EC 2.3.1.37)
  rxn00599: Glycine + H+ + Succinyl-CoA <=> CoA + CO2 + 5-Aminolevulinate
Porphobilinogen synthase (EC 4.2.1.24)
  rxn00029: 2 5-Aminolevulinate => 2 H2O + H+ + Porphobilinogen
Porphobilinogen deaminase (EC 2.5.1.61)
  rxn00060: H2O + 4 Porphobilinogen => 4 NH3 + Hydroxymethylbilane
Uroporphyrinogen-III synthase (EC 4.2.1.75)
  rxn02264: Hydroxymethylbilane <=> H2O + UroporphyrinogenIII
Uroporphyrinogen III decarboxylase (EC 4.1.1.37)
  rxn02288: 4 H+ + UroporphyrinogenIII => 4 CO2 + CoproporphyrinogenIII
  rxn03384: 4 H+ + UroporphyrinogenI => 4 CO2 + CoproporphyrinogenI
Coproporphyrinogen III oxidase, aerobic (EC 1.3.3.3)
  rxn02303: O2 + 2 H+ + CoproporphyrinogenIII => 2 H2O + 2 CO2 + ProtoporphyrinogenIX
Hypothetical radical SAM family enzyme in heat shock gene cluster, similarity with CPO of BS HemN-type
  rxn02303: O2 + 2 H+ + CoproporphyrinogenIII => 2 H2O + 2 CO2 + ProtoporphyrinogenIX
Protoporphyrinogen IX oxidase, aerobic, HemY (EC 1.3.3.4)
  rxn02304: 3 O2 + 2 ProtoporphyrinogenIX <=> 6 H2O + 2 Protoporphyrin
Ferrochelatase, protoheme ferro-lyase (EC 4.99.1.1)
  rxn00224: Protoporphyrin + Fe+2 <=> Heme + 2 H+
oxidoreductase of aldo/keto reductase family, subgroup 1
  rxn01291: NADP + L-Lyxitol <=> NADPH + H+ + L-Arabinose
Sirohydrochlorin ferrochelatase (EC 4.99.1.4)
  rxn02056: 2 H+ + Siroheme <=> Sirohydrochlorin + Fe+2
Sirohydrochlorin cobaltochelatase (EC 4.99.1.3)
  rxn04045: Co2+ + Sirohydrochlorin <=> 2 H+ + Cobalt-precorrin 2
Nicotinate-nucleotide--dimethylbenzimidazole phosphoribosyltransferase (EC 2.4.2.21)
  rxn02897: Nicotinate ribonucleotide + Dimethylbenzimidazole <=> H+ + Niacin + alpha-Ribazole 5'-phosphate
Cobalamin synthase
  rxn03538: alpha-Ribazole + Adenosylcobinamide-GDP <=> 2 H+ + GMP + Calomide
Glutamyl-tRNA reductase (EC 1.2.1.70)
  rxn06591: NADPH + H+ + L-Glutamyl-tRNA-Glu <=> NADP + L-Glutamate1-semialdehyde + tRNA-Glu
Glutamate-1-semialdehyde aminotransferase (EC 5.4.3.8)
  rxn01629: 5-Aminolevulinate <=> L-Glutamate1-semialdehyde
Coproporphyrinogen III oxidase, oxygen-independent (EC 1.3.99.22)
  rxn04704: 2 S-Adenosyl-L-methionine + CoproporphyrinogenIII <=> 2 CO2 + 2 L-Methionine + ProtoporphyrinogenIX + 2 5'-Deoxyadenosine
Protoporphyrinogen IX oxidase, oxygen-independent, HemG (EC 1.3.-.-)
  rxn09180: 3 Fumarate + ProtoporphyrinogenIX <=> 3 Succinate + Protoporphyrin
Uroporphyrinogen-III methyltransferase (EC 2.1.1.107)
  rxn05005: S-Adenosyl-L-methionine + UroporphyrinogenIII <=> S-Adenosyl-homocysteine + H+ + Precorrin 1
  rxn05006: S-Adenosyl-L-methionine + Precorrin 1 <=> S-Adenosyl-homocysteine + Precorrin 2

Class: Cofactors, Vitamins, Prosthetic Groups, Pigments > Tetrapyrroles